# Cav1.1 voltage-gated calcium channel complex, CACNA2D2-CACNB4-CACNG1 variant
Organism: Homo sapiens
Complex Portal accession: CPX-8743
Also called: Cav1.1 L‐type channel complex; Skeletal muscle dihydropyridin receptor complex; Skeletal muscle VGCC complex
Assembly: Heteropentamer

Voltage‐gated calcium channel which reacts to membrane depolarization by opening to allow Ca2+ to move down an electrochemical gradient. The L-type, high voltage-activated Cav1.1 channel is responsible for the excitation-contraction coupling that causes contraction of skeletal muscles in response to changes in membrane potential, relaying an excitatory depolarization in the T-tubular membrane to the calcium release channel in the sarcoplasmic membrane. The action potential-induced conformational changes of the complex activates the type 1 ryanodine receptor ( [RyR1: CPX-3135, RyR3: CPX-3162]), which releases Ca2+ from the sarcoplasmic reticulum, triggering muscle contraction.

Properties: The transmembrane regions of the alpha1 subunits all share the canonical voltage-gated ion channel fold, consisting of four homologous repeats, each containing six transmembrane helices (S1-S6), are interwoven in a domain-swapped manner. The four sets of S5 and S6 segments enclose the central pore domain, which is responsible for the selective Ca2+ permeation. The S1-S4 segments in each repeat constitute the voltage sensing domains that undergo conformational shifts in response to membrane potential changes, transmitting the electric signals to pore gating. Beta subunits bind via their guanylate kinase domain to the alpha1 subunit, increasing folding of the channels and protecting the channels from endoplasmic reticulum (ER)‐associated proteasomal degradation. The alpha2delta subunit produces an additional increase in current density

Gene Ontology: L-type voltage-gated calcium channel complex (GO:1990454); positive regulation of muscle contraction (GO:0045933); calcium ion transmembrane transport (GO:0070588); voltage-gated calcium channel activity (GO:0005245); calcium ion binding (GO:0005509); T-tubule (GO:0030315)

Components:
1. CACNB4 (Voltage-dependent L-type calcium channel subunit beta-4, UniProt O00305), 1 copy
2. CACNG1 (Voltage-dependent calcium channel gamma-1 subunit, UniProt Q06432), 1 copy
3. CACNA1S (Voltage-dependent L-type calcium channel subunit alpha-1S, UniProt Q13698), 1 copy
4. CACNA2D2 processed chain (Voltage-dependent calcium channel subunit alpha-2/delta-2, UniProt Q9NY47-PRO_0000304637), 1 copy
5. CACNA2D2 processed chain (Voltage-dependent calcium channel subunit alpha-2/delta-2, UniProt Q9NY47-PRO_0000304639), 1 copy

Disease: Malignant hyperthermia (MH) is a pharmacogenetic disorder of skeletal muscle that presents as a hypermetabolic response to potent volatile anesthetic gases such as halothane, sevoflurane, desflurane and the depolarizing muscle relaxant succinylcholine, and rarely in humans, to stresses such as vigorous exercise and heat. The classic signs of MH include marked hyperthermia, tachycardia, tachypnea, increased carbon dioxide production, increased oxygen consumption, acidosis, muscle rigidity and rhabdomyolysis, all of which are related to a hypermetabolic response. In humans, the syndrome is inherited in autosomal dominant pattern [Orphanet:423].; Hypokalemic periodic paralysis (hypoPP) is characterised by episodes of muscle paralysis lasting from a few to 24-48 hours and associated with a fall in blood potassium levels. Prevalence is estimated at around 1 in 100,000. The paralysis most often affects the four limbs, thus resulting in tetraplegia. Principle triggering factors include meals rich in carbohydrates and rest after exercise. Around 70% of cases are associated with mutations in the muscle calcium channel gene CACNA1S [MONDO:0008223].
Rhea reactions: RHEA:29671
Evidence: biological system reconstruction evidence based on homology evidence used in manual assertion (ECO:0005610)
References: PMID 15111104, PMID 16382099, PMID 27273705, PMID 26680202